# KOLBE_DTT_DN

Organism: Arabidopsis thaliana
Source: PlantGSEA

Down-regulated at least two-fold in both replicate experiments with DTT. (Table  S2 PubmedID:16648214)

Genes (29):
- AT2G47550 (Plant invertase/pectin methylesterase inhibitor superfamily)
- AT4G15610 (Uncharacterized protein family (UPF0497))
- AT3G47380 (Plant invertase/pectin methylesterase inhibitor superfamily protein)
- LSU2 (response to low sulfur 2)
- AT2G16630 (Pollen Ole e 1 allergen and extensin family protein)
- AT5G47330 (alpha/beta-Hydrolases superfamily protein)
- AT1G22830 (Tetratricopeptide repeat (TPR)-like superfamily protein)
- AT1G51620 (Protein kinase superfamily protein)
- AT5G12420 (O-acyltransferase (WSD1-like) family protein)
- AT3G16370 (GDSL-like Lipase/Acylhydrolase superfamily protein)
- AT1G74010 (Calcium-dependent phosphotriesterase superfamily protein)
- AT5G25450 (Cytochrome bd ubiquinol oxidase, 14kDa subunit)
- AT5G10820 (Major facilitator superfamily protein)
- ENT6 (equilibrative nucleoside transporter 6)
- EP3 (homolog of carrot EP3-3 chitinase)
- AT5G41800 (Transmembrane amino acid transporter family protein)
- APR1 (APS reductase 1)
- BGLU33 (beta glucosidase 33)
- AT1G04770 (Tetratricopeptide repeat (TPR)-like superfamily protein)
- TI1 (trypsin inhibitor protein 1)
- RNS1 (ribonuclease 1)
- WRKY23 (WRKY DNA-binding protein 23)
- ENDO2 (endonuclease 2)
- UGT76E1 (UDP-glucosyl transferase 76E1)
- ENODL9 (early nodulin-like protein 9)
- AER (alkenal reductase)
- AT5G11410 (Protein kinase superfamily protein)
- ELI3-2 (cinnamyl alcohol dehydrogenase 8)
- AT2G38010 (Neutral/alkaline non-lysosomal ceramidase)

Collection: Literature
